Type: protein
Organism: Homo sapiens

Curated causal relations that act on it:
- DNA_damage (stimulus) up-regulates [this protein] (indirect).
  Evidence (PMID 24086043): TC-NER is initiated by RNA polymerase stalled at a lesion with the help of TC-NER specific factors CSA, CSB, and XAB2.

Regulated entity: ERCC8
Identifier: Q13216
Protein name: DNA excision repair protein ERCC-8